Pathway figure: Underlying mechanism of SSa on T cell-mediated immune surveillance in breast cancer
Paper: Saikosaponin A Inhibits Breast Cancer by Regulating Th1/Th2 Balance. Xin Zhao, et al. Front Pharmacol. 2019;10:624. PMC6558179, F5
Candidate Homo sapiens genes, from OCR of the figure and alias matching: CD4, STAT4, TYK2
Candidate Mus musculus genes, from OCR of the figure and alias matching: Cd4, Stat4, Tyk2

Caption: The underlying mechanism of SSa on T cell-mediated immune surveillance in breast cancer. (1) The naive CD4+ T cells differentiate into Th1 or Th2 under IL-12 or IL-4 stimulation, respectively. Th1 produces IFN-γ and IL-12, which exerts anti-breast cancer activity. Th2 produces IL-4 and IL-10, which exerts promoting breast cancer activity. (2) The Th1 differentiation is induced by activation of the IL-12/STAT4 signaling pathway. The IL-12 binds to IL-12R in the membrane of T cells, inducing tyrosine phosphorylation of janus kinase 2 (Jak2) and tyrosine kinase 2 (Tyk2), which in turn phosphorylate IL-12R, providing docking sites for the transcription factor signal transducers and activators of transcription 4 (STAT4). Receptor-bound STAT4 is phosphorylated, which will then dimerize with another STAT4 molecule. STAT4 homodimers translocate to the nucleus and promote IFN-γ gene transcription. (3) SSa increased Th1 released IL-12 and IFN-γ levels, decreased Th2 released IL-4 and IL-10 levels, and promoted Th1/Th2 shifting into Th1 immune response. Furthermore, SSa could upregulate IL-12, IL-12R, and STAT4 expression, activate the IL-12/STAT4 pathway to induce Th1 differentiation, and enhance T cell-mediated immune surveillance of breast cancer.
